Relations of Homo sapiens WWP1 in NCI Pathway Interaction Database, through Pathway Commons
These relations were computed from reaction records, so a cited paper may support only one of the underlying steps.

WWP1 changes the state of TP63 [PMID 16908849, 18806757].